Reactions of a pathway with the enzymes measured for them
1. ATP + D-Glucose <-> ADP + D-Glucose 6-phosphate
   hexokinase (EC 2.7.1.1): Asterias amurensis; Bacteroides fragilis Q64YW5; Bos taurus HK1 (P27595); Botrytis cinerea hxk (A1Z0M7); Candida albicans HXK1 (Q59RW5); Drosophila melanogaster; Entamoeba histolytica HXK1 (Q27647), HXK2 (Q27648); Gallus gallus; Homo sapiens HK1 (P19367), GCK (P35557), HK2 (P52789), HK3 (P52790); Kluyveromyces lactis RAG5 (P33284); Mus musculus; Nicotiana tabacum HXK2 (Q6Q8A5); Oncorhynchus mykiss HK1 (Q5G1T8); Oryctolagus cuniculus; Pisum sativum; Plasmodium falciparum HK (Q02155); Rana catesbeiana; Rattus norvegicus Hk1 (P05708), Hk2 (P27881), Hk3 (P27926); Saccharomyces cerevisiae HXK1 (P04806), HXK2 (P04807); Salmo salar; Schizosaccharomyces pombe hxk2 (P50521); Solanum chacoense; Solanum tuberosum HXK1 (O64390); Sulfolobus tokodaii ST2354 (Q96Y14); Sus scrofa; Thermoproteus tenax hxk (Q7ZAH1); Trypanosoma brucei Tb10.70.5800 (Q38C41), HK (Q95PL2); Trypanosoma cruzi Tc00.1047053508951.20 (Q4D3P5), Tc00.1047053510121.20 (Q4DQ27), HK (Q8ST54)
   glucokinase (EC 2.7.1.2): Acer pseudoplatanus; Aeropyrum pernix glk (Q9YA47); Botrytis cinerea glk (A1Z0M6); Escherichia coli glk (P0A6V8); Homo sapiens GCK (P35557); Lactococcus lactis subsp. lactis glk (Q9CE25); Lysinibacillus sphaericus glck (A0SZU9); Mus musculus; Mycobacterium tuberculosis ppgK (A5U654); Oncorhynchus mykiss GK (O93314); Pisum sativum; Rattus norvegicus Gck (P17712); Saccharomyces cerevisiae GLK1 (P17709); Saccharum officinarum; Salmo salar; Streptococcus pyogenes
   N-acetylglucosamine kinase (EC 2.7.1.59): Escherichia coli nagK (P75959)
   N-acylmannosamine kinase (EC 2.7.1.60): Escherichia coli nanK (P45425)
   fructokinase (EC 2.7.1.4): Escherichia coli mak (P23917)
   allose kinase (EC 2.7.1.55): Escherichia coli alsK (P32718)
   activators (+): 5-({3-isopropoxy-5-[2-(3-thienyl)ethoxy]benzoyl}amino)-1,3,4-thiadiazole-2-carboxylic acid; 6-[(3isobutoxy-5-isopropoxybenzoyl)amino]nicotinic acid; Sorbitol
   inhibitors (-): (3-Bromo-phenyl)-aminomethylene-1,1-bisphosphonate; (9-Ethyl-9H-3-carbazolyl)-aminomethylene-1,1-biphosphonate; 1,5-Anhydro-D-glucitol 6-phosphate; 1,5-Anhydroglucitol 6-phosphate; 2,3-Bisphosphoglycerate; 2-(Pyridin-4-yl)-1-hydroxyethane-1,1-bisphosphonate; 2-Deoxy-D-glucose; 2-Phospho-D-glycerate; ADP; AMP; ATP4-; D-Fructose; D-Fructose 6-phosphate; D-Galactose; D-Glucosamine; D-Glucose 1,6-bisphosphate; D-Lyxose; D-Mannose; D-Xylose; Diphosphate; Fructose 1,6-bisphosphate; Fructose 6-phosphate; Geigerinin; Glycerate 3-phosphate; Glycerone phosphate; Mg2+; N-Acetyl-D-glucosamine; N-Acetylglucosamine; Phosphate; Phosphoenolpyruvate; Reduced glutathione; Stearate; Trehalose 6-phosphate; alpha,beta-Methylene ADP; alpha-D-Mannoheptulopyranose
   cofactors: Magnesium chloride; Mg2+
2. ATP + D-Glucose <-> ADP + Glucose 6-phosphate
   hexokinase (EC 2.7.1.1): Bos taurus; Brugia malayi Bm4678 (Q56VN6); Homo sapiens HK1 (P19367); Rattus norvegicus; Saccharomyces cerevisiae; Schistosoma mansoni Q26609; Schizosaccharomyces pombe hxk1 (Q09756); Trypanosoma cruzi HK (Q8ST54)
   glucokinase (EC 2.7.1.2): Homo sapiens GCK (P35557)
   activators (+): Mg2+
   inhibitors (-): 1,5-Anhydroglucitol 6-phosphate; 6-Aminoglucose; AMP; Diphosphate
3. NAD+ + Reduced FMN <-> NADH + H+ + Riboflavin-5-phosphate
   FMN reductase [NAD(P)H] (EC 1.5.1.39): Bacillus subtilis nfrA2 (P94424); Paracoccus denitrificans ferA (P84468)
   With NAD(+) or NADP(+) as acceptor (EC 1.5.1): Escherichia coli hpaC (Q57501); Thermus thermophilus
   With NADH or NADPH as one donor, and incorporation of one atom of oxygen (EC 1.14.13): Pseudomonas sp. O50215
   flavin reductase (NADPH) (EC 1.5.1.30): Bacillus subtilis azr (O07529)
   phenol 2-monooxygenase (EC 1.14.13.7): Bacillus thermoglucosidasius pheA2 (Q9LAG2)
   flavin reductase (NADH) (EC 1.5.1.36): Acinetobacter baylyi tgnA (Q6F9F5)
4. NADP+ + Reduced FMN <-> H+ + NADPH + Riboflavin-5-phosphate
   With NAD(+) or NADP(+) as acceptor (EC 1.5.1): Escherichia coli hpaC (Q57501)
   flavin reductase (NADPH) (EC 1.5.1.30): Bacillus subtilis azr (O07529); Homo sapiens BLVRB (P30043)
   FMN reductase (NADPH) (EC 1.5.1.38): Bacillus subtilis nfrA1 (P39605); Vibrio harveyi frp (Q56691)
   FMN reductase [NAD(P)H] (EC 1.5.1.39): Bacillus subtilis nfrA2 (P94424)
   inhibitors (-): Cibacron Marine; Lumichrome; Mesobiliverdin-XIIIalpha
5. NAD+ + UDPglucose <-> NADH + H+ + UDP-3-ketoglucose
6. ATP + Glucose <-> ADP + Glucose 6-phosphate
   hexokinase (EC 2.7.1.1): Ascaris suum Q6SYC5; Aspergillus niger hxk (O93964); Bos taurus HK1 (P27595); Canis familiaris; Entamoeba histolytica HXK1 (Q27647); Homo sapiens HK1 (P19367); Leishmania mexicana HK (Q4VT68); Mus musculus Hk2 (O08528), Hk1 (P17710); Oncorhynchus mykiss; Oryctolagus cuniculus; Plasmodium falciparum HK (Q02155); Rattus norvegicus Gck (P17712), Hk2 (P27881); Saccharomyces cerevisiae HXK1 (P04806), HXK2 (P04807); Schistosoma mansoni Q26609; Toxoplasma gondii HXK (Q969A8); Triticum aestivum Q52QT9; Ustilago maydis
   glucokinase (EC 2.7.1.2): Bufo marinus; Escherichia coli glk (P0A6V8); Geobacillus stearothermophilus; Rattus norvegicus Gck (P17712), Gckr (Q07071); Saccharomyces cerevisiae GLK1 (P17709); Streptococcus mutans; Sus scrofa
   glucokinase (EC 2.7.1.1 2.7.1.2): Rattus norvegicus
   N-acetylglucosamine kinase (EC 2.7.1.59): Escherichia coli nagK (P75959)
   activators (+): Phosphate
   inhibitors (-): 1,5-Anhydro-D-glucitol 6-phosphate; 1,5-Anhydroglucitol 6-phosphate; 2-Phospho-D-glycerate; AMP; Citrate; Cu2+; D-Erythrose 4-phosphate; D-Glyceraldehyde 3-phosphate; D-Mannose; D-Ribose 5-phosphate; D-Ribulose 5-phosphate; D-Xylose; D-Xylulose 5-phosphate; Diphosphate; Fructose; Fructose 6-phosphate; Glucose 1,6-diphosphate; Glycerate 3-phosphate; Glycerone phosphate; Hycanthone; Mannose 6-phosphate; N-((N-Glycylglycyl)glycyl)-2-amino-2-deoxy-D-glucose; N-(6-Aminohexanoyl)-2-amino-2-deoxy-D-glucose; N-(Glycylglycyl)-2-amino-2-deoxy-D-glucose; N-Acetylglucosamine; S-Nitrosoglutathione; alpha-D-Mannoheptulopyranose
   cofactors: Mg2+
7. NAD+ + UDP-D-glucose <-> NADH + H+ + UDP-3-ketoglucose
8. D-Glucose 6-phosphate <-> Phosphate + 2-Deoxy-L-scyllo-inosose
   2-deoxy-scyllo-inosose synthase (EC 4.2.3.124): Bacillus circulans btrC (Q9S5E2)
   inhibitors (-): D-Glucose 6-homophosphonate; D-Glucose 6-phosphonate
   cofactors: Co2+; NAD+
9. UDP-3-ketoglucose <-> UDP-kanosamine

Pathway: Butirosin and neomycin biosynthesis (SABIO-RK).
Class: Biosynthesis of Other Secondary Metabolites